# Poncirin
KEGG compound C09830
Also called: Isosakuranetin 7-O-neohesperidoside

[Properties]
  Formula: C28H34O14
  Exact mass: 594.1949
  Mol weight: 594.56

[Classification]
  Lipids > PK  Polyketides > PK12 Flavonoids > PK1214 Flavanones
  Phytochemical compounds > Flavonoids > Flavonoids > Flavanones
  Glycosides > O-glycosides > Flavonoid glycosides > Flavanones

[Cross-references]
  CAS: 14941-08-3
  PubChem: 12018
  ChEBI: 66773
  LIPIDMAPS: LMPK12140333
  KNApSAcK: C00000995
  NIKKAJI: J241.355H
